Curated chemical-gene interactions, Comparative Toxicogenomics Database (part 2 of 3)
Organism: Mus musculus

- the compound inhibits the reaction [Dietary Fats results in increased expression of MBNL1 mRNA] (PMID 19030233)
- the compound inhibits the reaction [Dietary Fats results in increased expression of MBNL2 mRNA] (PMID 19030233)
- the compound inhibits the reaction [Dronabinol results in increased expression of MEF2C mRNA] (PMID 36529297)
- the compound inhibits the reaction [Dietary Fats results in increased expression of MEST mRNA] (PMID 19030233)
- MGLL protein affects the susceptibility to the compound (PMID 21911610)
- the compound inhibits the reaction [Dietary Fats results in decreased expression of MIR16-2 mRNA] (PMID 19030233)
- the compound inhibits the reaction [Dietary Fats results in increased expression of MIR466I mRNA] (PMID 30910812)
- [MIR466J mRNA co-treated with the compound] affects the expression of STAT6 mRNA (PMID 30910812)
- the compound inhibits the reaction [Dietary Fats results in increased expression of MIR466J mRNA] (PMID 30910812)
- the compound inhibits the reaction [Dietary Fats results in increased expression of MIR762 mRNA] (PMID 30910812)
- the compound inhibits the reaction [MIR762 mRNA results in increased expression of NTN1 mRNA] (PMID 30910812)
- the compound inhibits the reaction [Quetiapine Fumarate affects the localization of MLKL protein] (PMID 31220554)
- the compound inhibits the reaction [Quetiapine Fumarate results in increased expression of and results in increased phosphorylation of MLKL protein] (PMID 31220554)
- the compound inhibits the reaction [Dronabinol results in increased expression of MOG protein] (PMID 32956517)
- the compound inhibits the reaction [Dietary Fats results in increased expression of MOSPD1 mRNA] (PMID 19030233)
- the compound inhibits the reaction [Dietary Fats results in increased expression of MYCBP2 mRNA] (PMID 19030233)
- the compound inhibits the reaction [Dietary Fats results in increased expression of NAP1L1 mRNA] (PMID 19030233)
- the compound inhibits the reaction [Dietary Fats results in increased expression of NCL mRNA] (PMID 19030233)
- the compound inhibits the reaction [Dietary Fats results in decreased expression of NDUFB11 mRNA] (PMID 19030233)
- the compound inhibits the reaction [Dietary Fats results in decreased expression of NDUFB9 mRNA] (PMID 19030233)
- the compound inhibits the reaction [Dietary Fats results in decreased expression of NDUFS8 mRNA] (PMID 19030233)
- the compound inhibits the reaction [Dietary Fats results in increased expression of NEDD4 mRNA] (PMID 19030233)
- the compound inhibits the reaction [Dietary Fats results in increased expression of NEK7 mRNA] (PMID 19030233)
- [the compound co-treated with Dronabinol] results in increased expression of NES mRNA (PMID 36529297)
- the compound inhibits the reaction [Dietary Fats results in increased expression of NFATC3 mRNA] (PMID 19030233)
- the compound inhibits the reaction [Dietary Fats results in increased expression of NID1 mRNA] (PMID 19030233)
- the compound inhibits the reaction [3-(2-hydroxy-4-(1,1-dimethylheptyl)phenyl)-4-(3-hydroxypropyl)cyclohexanol results in increased expression of NLRP3] (PMID 32832534)
- [the compound co-treated with SR 144528] inhibits the reaction [OMDM-1 cpd inhibits the reaction [Lipopolysaccharides results in increased expression of NOS2 protein]] (PMID 15748152)
- the compound inhibits the reaction [Dietary Fats results in increased expression of NOS2] (PMID 30910812)
- the compound promotes the reaction [PF 3845 inhibits the reaction [Lipopolysaccharides results in increased expression of NOS2 protein]] (PMID 31121907)
- the compound inhibits the reaction [Dietary Fats results in increased expression of NPR3 mRNA] (PMID 19030233)
- the compound inhibits the reaction [Dietary Fats results in increased expression of NR3C1 mRNA] (PMID 19030233)
- the compound affects the reaction [Dietary Fats affects the expression of NTN1 protein] (PMID 30910812)
- the compound inhibits the reaction [Dietary Fats results in increased expression of NTN1 mRNA] (PMID 30910812)
- the compound inhibits the reaction [Dietary Fats results in increased expression of OPA1 mRNA] (PMID 19030233)
- the compound inhibits the reaction [Dietary Fats results in increased expression of OSBPL8 mRNA] (PMID 19030233)
- the compound inhibits the reaction [Dietary Fats results in increased expression of PAKAP mRNA] (PMID 19030233)
- the compound inhibits the reaction [Dietary Fats results in decreased expression of PCX mRNA] (PMID 19030233)
- the compound inhibits the reaction [Dietary Fats results in increased expression of PCYOX1 mRNA] (PMID 19030233)
- the compound inhibits the reaction [Dietary Fats results in increased expression of PHIP mRNA] (PMID 19030233)
- the compound inhibits the reaction [Dietary Fats results in increased expression of PIK3CA mRNA] (PMID 19030233)
- the compound inhibits the reaction [Dietary Fats results in decreased expression of PLAC8 mRNA] (PMID 19030233)
- the compound inhibits the reaction [Dietary Fats results in increased expression of PLEKHA1 mRNA] (PMID 19030233)
- the compound inhibits the reaction [Oleic Acid results in increased expression of PLIN2 protein] (PMID 31570772)
- the compound inhibits the reaction [Dietary Fats results in decreased expression of PMM1 mRNA] (PMID 19030233)
- the compound inhibits the reaction [Dietary Fats results in decreased expression of POLD2 mRNA] (PMID 19030233)
- the compound inhibits the reaction [Dietary Fats results in decreased expression of POLR2J mRNA] (PMID 19030233)
- the compound inhibits the reaction [Dietary Fats results in increased expression of PPFIBP1 mRNA] (PMID 19030233)
- the compound inhibits the reaction [Dietary Fats results in increased expression of PPP1CB mRNA] (PMID 19030233)
- the compound inhibits the reaction [Dietary Fats results in increased expression of PPP3CA mRNA] (PMID 19030233)
- the compound inhibits the reaction [Dietary Fats results in increased expression of PRKD3 mRNA] (PMID 19030233)
- PRKN results in decreased susceptibility to the compound (PMID 15882845)
- the compound inhibits the reaction [Dietary Fats results in increased expression of PRPF40A mRNA] (PMID 19030233)
- the compound inhibits the reaction [Dietary Fats results in increased expression of PRPS1 mRNA] (PMID 19030233)
- the compound inhibits the reaction [Dietary Fats results in increased expression of PTBP3 mRNA] (PMID 19030233)
- the compound inhibits the reaction [Dietary Fats results in decreased expression of PTGES2 mRNA] (PMID 19030233)
- the compound inhibits the reaction [forsythiaside inhibits the reaction [amyloid beta-protein (25-35) results in increased expression of PTGS2 protein]] (PMID 30769029)
- the compound inhibits the reaction [glyceryl 2-arachidonate inhibits the reaction [Sulfur Dioxide results in increased expression of PTGS2 protein]] (PMID 26209559)
- the compound inhibits the reaction [JZL 184 inhibits the reaction [Sulfur Dioxide results in increased expression of PTGS2 protein]] (PMID 26209559)
- the compound inhibits the reaction [Dietary Fats results in increased expression of PTP4A1 mRNA] (PMID 19030233)
- the compound inhibits the reaction [Dietary Fats results in increased expression of PYY mRNA] (PMID 19030233)
- the compound inhibits the reaction [Ethanol results in decreased expression of RAC1 protein] (PMID 30143782)
- the compound inhibits the reaction [Dietary Fats results in increased expression of RAMP2 mRNA] (PMID 19030233)
- the compound inhibits the reaction [Dietary Fats results in increased expression of RBMS1 mRNA] (PMID 19030233)
- the compound inhibits the reaction [Dietary Fats results in increased expression of RBPJ mRNA] (PMID 19030233)
- the compound inhibits the reaction [JZL 184 inhibits the reaction [Sulfur Dioxide results in increased phosphorylation of RELA protein]] (PMID 26209559)
- the compound inhibits the reaction [Dietary Fats results in decreased expression of RFNG mRNA] (PMID 19030233)
- the compound inhibits the reaction [Dietary Fats results in increased expression of RGS11 mRNA] (PMID 19030233)
- the compound inhibits the reaction [Quetiapine Fumarate results in increased expression of RIPK1 protein] (PMID 31220554)
- the compound inhibits the reaction [Quetiapine Fumarate results in increased expression of RIPK3 protein] (PMID 31220554)
- the compound inhibits the reaction [Dietary Fats results in increased expression of RNF141 mRNA] (PMID 19030233)
- the compound inhibits the reaction [Dietary Fats results in decreased expression of RNF185 mRNA] (PMID 19030233)
- the compound inhibits the reaction [Dietary Fats results in increased expression of RNF19A mRNA] (PMID 19030233)
- the compound inhibits the reaction [Dietary Fats results in increased expression of RNF2 mRNA] (PMID 19030233)
- the compound inhibits the reaction [Dietary Fats results in increased expression of RNF6 mRNA] (PMID 19030233)
- the compound inhibits the reaction [Dietary Fats results in decreased expression of RP9 mRNA] (PMID 19030233)
- the compound inhibits the reaction [Dietary Fats results in decreased expression of RPF2 mRNA] (PMID 19030233)
- the compound inhibits the reaction [Dietary Fats results in decreased expression of RPL18 mRNA] (PMID 19030233)
- the compound inhibits the reaction [Dietary Fats results in decreased expression of RPL28 mRNA] (PMID 19030233)
- the compound inhibits the reaction [Dietary Fats results in decreased expression of RPL41 mRNA] (PMID 19030233)
- the compound inhibits the reaction [Dietary Fats results in decreased expression of RPS10 mRNA] (PMID 19030233)
- the compound inhibits the reaction [Dietary Fats results in decreased expression of RPS15 mRNA] (PMID 19030233)
- the compound inhibits the reaction [Dietary Fats results in decreased expression of RPS8 mRNA] (PMID 19030233)
- the compound inhibits the reaction [Dietary Fats results in increased expression of RRAS2 mRNA] (PMID 19030233)
- the compound inhibits the reaction [Dietary Fats results in decreased expression of RXRB mRNA] (PMID 19030233)
- the compound inhibits the reaction [Dietary Fats results in increased expression of RYK mRNA] (PMID 19030233)
- the compound inhibits the reaction [Dietary Fats results in decreased expression of SCD2 mRNA] (PMID 19030233)
- the compound inhibits the reaction [Dietary Fats results in increased expression of SCOC mRNA] (PMID 19030233)
- the compound inhibits the reaction [Dietary Fats results in increased expression of SEC62 mRNA] (PMID 19030233)
- the compound inhibits the reaction [Dietary Fats results in increased expression of SEC63 mRNA] (PMID 19030233)
- the compound inhibits the reaction [Dietary Fats results in increased expression of SEMA3C mRNA] (PMID 19030233)
- the compound inhibits the reaction [Dietary Fats results in increased expression of SEPTIN2 mRNA] (PMID 19030233)
- the compound inhibits the reaction [Dietary Fats results in decreased expression of SEPTIN6 mRNA] (PMID 19030233)
- the compound inhibits the reaction [Dietary Fats results in increased expression of SERPINB6A mRNA] (PMID 19030233)
- the compound inhibits the reaction [Dietary Fats results in increased expression of SESTD1 mRNA] (PMID 19030233)
- the compound inhibits the reaction [Dietary Fats results in decreased expression of SGTA mRNA] (PMID 19030233)
- the compound inhibits the reaction [Dietary Fats results in increased expression of SH3BGRL mRNA] (PMID 19030233)
- the compound inhibits the reaction [Dietary Fats results in increased expression of SIPA1L1 mRNA] (PMID 19030233)
- the compound inhibits the reaction [Dietary Fats results in decreased expression of SLC2A4 mRNA] (PMID 19030233)
- the compound inhibits the reaction [Dietary Fats results in increased expression of SLC39A10 mRNA] (PMID 19030233)
- the compound inhibits the reaction [Dietary Fats results in increased expression of SLC39A8 mRNA] (PMID 19030233)
- the compound inhibits the reaction [Dietary Fats results in increased expression of SMARCA2 mRNA] (PMID 19030233)
- the compound inhibits the reaction [Dietary Fats results in increased expression of SPARC mRNA] (PMID 19030233)
- the compound inhibits the reaction [Dietary Fats results in increased expression of SPTBN1 mRNA] (PMID 19030233)
- the compound inhibits the reaction [HU 211 results in increased phosphorylation of SRC protein] (PMID 16046413)
- the compound inhibits the reaction [Dietary Fats results in increased expression of SRP72 mRNA] (PMID 19030233)
- the compound inhibits the reaction [Dietary Fats results in increased expression of ST3GAL6 mRNA] (PMID 19030233)
- the compound inhibits the reaction [HU 211 results in increased phosphorylation of STAT3 protein] (PMID 16046413)
- the compound inhibits the reaction [Dietary Fats results in decreased expression of STAT6 mRNA] (PMID 30910812)
- the compound inhibits the reaction [Dietary Fats results in increased expression of STIM2 mRNA] (PMID 19030233)
- the compound inhibits the reaction [Dietary Fats results in decreased expression of STRN4 mRNA] (PMID 19030233)
- the compound inhibits the reaction [Dietary Fats results in increased expression of TCEA1 mRNA] (PMID 19030233)
- the compound inhibits the reaction [Dietary Fats results in decreased expression of TGIF2 mRNA] (PMID 19030233)
- the compound inhibits the reaction [Dietary Fats results in increased expression of TMED7 mRNA] (PMID 19030233)
- the compound inhibits the reaction [3-(2-hydroxy-4-(1,1-dimethylheptyl)phenyl)-4-(3-hydroxypropyl)cyclohexanol results in increased expression of TNF] (PMID 32832534)
- the compound inhibits the reaction [forsythiaside inhibits the reaction [amyloid beta-protein (25-35) results in increased expression of TNF protein]] (PMID 30769029)
- the compound inhibits the reaction [Dietary Fats results in decreased expression of TOMM20 mRNA] (PMID 19030233)
- the compound inhibits the reaction [Dietary Fats results in increased expression of TPM4 mRNA] (PMID 19030233)
- the compound inhibits the reaction [Dietary Fats results in decreased expression of TSEN2 mRNA] (PMID 19030233)
- the compound inhibits the reaction [Dietary Fats results in decreased expression of TSPAN5 mRNA] (PMID 19030233)
- the compound inhibits the reaction [Dietary Fats results in increased expression of UNC5B mRNA] (PMID 30910812)
- the compound inhibits the reaction [Dietary Fats results in increased expression of USP46 mRNA] (PMID 19030233)
- the compound inhibits the reaction [Dietary Fats results in increased expression of USP48 mRNA] (PMID 19030233)
- the compound inhibits the reaction [Dietary Fats results in increased expression of VCL mRNA] (PMID 19030233)
- the compound inhibits the reaction [(3R)-((2,3-dihydro-5-methyl-3-((4-morpholinyl)methyl)pyrrolo-(1,2,3-de)-1,4-benzoxazin-6-yl)(1-naphthalenyl))methanone results in decreased expression of and results in decreased secretion of VEGFA protein] (PMID 15313899)
- the compound inhibits the reaction [Dietary Fats results in increased expression of VIM mRNA] (PMID 19030233)
- the compound inhibits the reaction [Dietary Fats results in increased expression of VLDLR mRNA] (PMID 19030233)
- the compound inhibits the reaction [Dietary Fats results in increased expression of WDR26 mRNA] (PMID 19030233)
- the compound inhibits the reaction [Dietary Fats results in decreased expression of WDR7 mRNA] (PMID 19030233)
- the compound inhibits the reaction [Dietary Fats results in increased expression of WSB1 mRNA] (PMID 19030233)
- the compound inhibits the reaction [Dietary Fats results in increased expression of WWP1 mRNA] (PMID 19030233)
- the compound inhibits the reaction [Dietary Fats results in increased expression of WWTR1 mRNA] (PMID 19030233)
- the compound inhibits the reaction [Dietary Fats results in increased expression of ZDHHC2 mRNA] (PMID 19030233)
- the compound inhibits the reaction [Dietary Fats results in decreased expression of ZDHHC7 mRNA] (PMID 19030233)
- the compound inhibits the reaction [Dietary Fats results in increased expression of ZHX1 mRNA] (PMID 19030233)
- the compound inhibits the reaction [Dietary Fats results in increased expression of ZNRF2 mRNA] (PMID 19030233)

Effects on cell and tissue processes:
- the compound inhibits the reaction [1-pentyl-3-(1-naphthoyl)indole affects adult behavior], in Body Regions (PMID 27449567)
- the compound inhibits the reaction [4-(2-(4-chlorophenyl)ethyl)-1-piperidinecarboxylic acid 2-(methylamino)-2-oxoethyl ester results in increased associative learning] (PMID 27307500)
- the compound inhibits the reaction [[4-(2-(4-chlorophenyl)ethyl)-1-piperidinecarboxylic acid 2-(methylamino)-2-oxoethyl ester results in increased associative learning] which results in increased susceptibility to 3-(2-hydroxy-4-(1,1-dimethylheptyl)phenyl)-4-(3-hydroxypropyl)cyclohexanol] (PMID 27307500)
- the compound inhibits the reaction [[4-(2-(4-chlorophenyl)ethyl)-1-piperidinecarboxylic acid 2-(methylamino)-2-oxoethyl ester results in increased associative learning] which results in increased susceptibility to JZL 184] (PMID 27307500)
- the compound inhibits the reaction [[4-(2-(4-chlorophenyl)ethyl)-1-piperidinecarboxylic acid 2-(methylamino)-2-oxoethyl ester results in increased associative learning] which results in increased susceptibility to JZL195] (PMID 27307500)
- the compound inhibits the reaction [[4-(2-(4-chlorophenyl)ethyl)-1-piperidinecarboxylic acid 2-(methylamino)-2-oxoethyl ester results in increased associative learning] which results in increased susceptibility to MJN110] (PMID 27307500)
- [1-pentyl-3-(1-naphthoyl)indole co-treated with the compound] affects behavior (PMID 30071445)
- [Dronabinol co-treated with the compound] affects behavior (PMID 30071445)
- Dronabinol inhibits the reaction [[Dronabinol co-treated with the compound] affects behavior] (PMID 30071445)
- JZL 184 inhibits the reaction [[Dronabinol co-treated with the compound] affects behavior] (PMID 30071445)
- the compound inhibits the reaction [Cannabinol inhibits the reaction [Acetic Acid results in increased behavioral response to acetic acid induced pain]], in Peritoneal Cavity (PMID 19679411)
- the compound inhibits the reaction [Dronabinol inhibits the reaction [Acetic Acid results in increased behavioral response to acetic acid induced pain]], in Peritoneal Cavity (PMID 19679411)
- the compound inhibits the reaction [6-methyl-3-(2-nitro-1-(thiophen-2-yl)propyl)-2-phenyl-1H-indole inhibits the reaction [Carrageenan results in increased behavioral response to chemical pain]], in Foot (PMID 26052038)
- the compound inhibits the reaction [6-methyl-3-(2-nitro-1-(thiophen-2-yl)propyl)-2-phenyl-1H-indole inhibits the reaction [[Carrageenan results in increased behavioral response to chemical pain] which results in increased detection of mechanical stimulus involved in sensory perception of pain]], in Foot (PMID 26052038)
- the compound inhibits the reaction [6-methyl-3-(2-nitro-1-(thiophen-2-yl)propyl)-2-phenyl-1H-indole inhibits the reaction [[[Carrageenan results in increased behavioral response to chemical pain] which results in increased detection of mechanical stimulus involved in sensory perception of pain] which results in increased behavioral response to pain]], in Foot (PMID 26052038)
- the compound inhibits the reaction [6-methyl-3-(2-nitro-1-(thiophen-2-yl)propyl)-2-phenyl-1H-indole inhibits the reaction [[Carrageenan results in increased behavioral response to chemical pain] which results in increased detection of temperature stimulus involved in sensory perception of pain]], in Foot (PMID 26052038)
- the compound inhibits the reaction [6-methyl-3-(2-nitro-1-(thiophen-2-yl)propyl)-2-phenyl-1H-indole inhibits the reaction [[[Carrageenan results in increased behavioral response to chemical pain] which results in increased detection of temperature stimulus involved in sensory perception of pain] which results in increased behavioral response to pain]], in Foot (PMID 26052038)
- the compound inhibits the reaction [(3R)-((2,3-dihydro-5-methyl-3-((4-morpholinyl)methyl)pyrrolo-(1,2,3-de)-1,4-benzoxazin-6-yl)(1-naphthalenyl))methanone promotes the reaction [Morphine results in decreased behavioral response to formalin induced pain]], in Foot (PMID 31218677)
- the compound inhibits the reaction [Morphine promotes the reaction [(3R)-((2,3-dihydro-5-methyl-3-((4-morpholinyl)methyl)pyrrolo-(1,2,3-de)-1,4-benzoxazin-6-yl)(1-naphthalenyl))methanone results in decreased behavioral response to formalin induced pain]], in Foot (PMID 31218677)
- the compound inhibits the reaction [1-(2,3-dichlorobenzoyl)-5-methoxy-2-methyl-(2-(mopholin-4-yl)ethyl)-1H-indole inhibits the reaction [Freund's Adjuvant results in increased behavioral response to pain]], in Foot (PMID 28592614)
- the compound inhibits the reaction [3-(2-hydroxy-4-(1,1-dimethylheptyl)phenyl)-4-(3-hydroxypropyl)cyclohexanol results in decreased behavioral response to pain], in Tail (PMID 28442584)
- the compound inhibits the reaction [(3R)-((2,3-dihydro-5-methyl-3-((4-morpholinyl)methyl)pyrrolo-(1,2,3-de)-1,4-benzoxazin-6-yl)(1-naphthalenyl))methanone results in decreased behavioral response to pain], in Tail (PMID 28442584)
- the compound inhibits the reaction [[[6-methyl-3-(2-nitro-1-(thiophen-2-yl)propyl)-2-phenyl-1H-indole results in decreased response to axon injury] which results in decreased detection of mechanical stimulus involved in sensory perception of pain] which results in decreased behavioral response to pain], in Sciatic Nerve (PMID 26052038)

Compound: Rimonabant (MeSH D000077285)
